Cholesterol (part 3 of 5)
Rattus norvegicus, Comparative Toxicogenomics Database, MeSH D002784

- [Pyrazinamide results in decreased cholesterol homeostasis] which results in decreased abundance of Cholesterol, in Serum (PMID 22431067)
- Quercetin inhibits the reaction [[Doxorubicin results in decreased cholesterol homeostasis] which results in increased abundance of Cholesterol], in Serum (PMID 29474904)
- scoparone inhibits the reaction [[Carbon Tetrachloride affects cholesterol homeostasis] which results in increased abundance of Cholesterol], in Serum (PMID 27185181)
- Silymarin inhibits the reaction [[Carbon Tetrachloride results in decreased cholesterol homeostasis] which results in increased abundance of Cholesterol], in Liver (PMID 29129047)
- Silymarin inhibits the reaction [[Ethanol results in decreased cholesterol homeostasis] which results in increased abundance of Cholesterol], in Plasma (PMID 27795452)
- Simvastatin inhibits the reaction [[Poloxamer results in decreased cholesterol homeostasis] which results in increased abundance of Cholesterol], in Serum (PMID 29071762)
- [sodium arsenate results in decreased cholesterol homeostasis] which results in increased abundance of Cholesterol, in Serum (PMID 24562057)
- [sodium arsenite affects cholesterol homeostasis] which results in increased abundance of Cholesterol, in Kidney (PMID 23422533)
- [Sodium Glutamate results in decreased cholesterol homeostasis] which results in decreased abundance of Cholesterol, in Hippocampus (PMID 31981724)
- [Sodium Selenite co-treated with alpha-Tocopherol] inhibits the reaction [[bisphenol A results in decreased cholesterol homeostasis] which results in increased abundance of Cholesterol], in Blood (PMID 30057697)
- [Sodium Selenite results in increased abundance of Selenium] inhibits the reaction [[barium chloride affects cholesterol homeostasis] which results in increased abundance of Cholesterol], in Plasma (PMID 27941167)
- [[Sodium Selenite results in increased abundance of Selenium] which co-treated with Ascorbic Acid] inhibits the reaction [[barium chloride affects cholesterol homeostasis] which results in increased abundance of Cholesterol], in Plasma (PMID 27941167)
- Spironolactone inhibits the reaction [[Letrozole results in decreased cholesterol homeostasis] which results in increased abundance of Cholesterol], in Plasma (PMID 31295448)
- [[Streptozocin co-treated with Chlorpyrifos] results in decreased cholesterol homeostasis] which results in increased abundance of Cholesterol, in Plasma (PMID 31400774)
- [[Streptozocin co-treated with Dietary Fats] results in decreased cholesterol homeostasis] which results in increased abundance of Cholesterol, in Plasma (PMID 28946194)
- [Streptozocin results in decreased cholesterol homeostasis] which results in increased abundance of Cholesterol, in Plasma (PMID 31400774)
- [[[Taurine binds to Zinc] which co-treated with poly(N-vinylpyrrolidine)] results in increased cholesterol homeostasis] which results in decreased abundance of Cholesterol, in Serum (PMID 27501764)
- [Taurine results in increased cholesterol homeostasis] which results in decreased abundance of Cholesterol, in Serum (PMID 27501764)
- [Thiamethoxam results in decreased cholesterol homeostasis] which results in increased abundance of Cholesterol, in Plasma (PMID 30520268)
- thymoquinone inhibits the reaction [[bisphenol A affects cholesterol homeostasis] which results in increased abundance of Cholesterol], in Serum (PMID 33315269)
- [Tobacco Smoke Pollution results in decreased cholesterol homeostasis] which results in decreased abundance of Cholesterol, in Blood (PMID 27793746, 27818348)
- Vildagliptin inhibits the reaction [[Dietary Fats results in decreased cholesterol homeostasis] which results in increased abundance of Cholesterol], in Plasma (PMID 34081941)
- Vitamin E inhibits the reaction [[phoxim results in decreased cholesterol homeostasis] which results in increased abundance of Cholesterol], in Serum (PMID 30090575)
- Zinc inhibits the reaction [[[efavirenz co-treated with Lamivudine co-treated with Tenofovir] affects cholesterol homeostasis] which results in increased abundance of Cholesterol], in Plasma (PMID 36309141)
- Zinc inhibits the reaction [[[efavirenz co-treated with Lamivudine co-treated with Tenofovir] affects cholesterol homeostasis] which results in increased abundance of Cholesterol], in Liver (PMID 36309141)
- 1,3,4-thiadiazole analog inhibits the reaction [[tyloxapol affects cholesterol metabolic process] which results in increased abundance of Cholesterol], in Serum (PMID 30905023)
- [[2-cyano-N-((ethylamino)carbonyl)-2-(methoxyimino)acetamide co-treated with mancozeb] affects cholesterol metabolic process] which results in increased abundance of Cholesterol, in Serum (PMID 37009748)
- [3,4,5,3',4'-pentachlorobiphenyl affects cholesterol metabolic process] which results in decreased abundance of Cholesterol, in Serum (PMID 34848246)
- 4-(2-methylthiophenyl)-N-(1,2,3,4-tetrahydronaphthalen-1-yl)-1-piperazinehexanamide inhibits the reaction [Dietary Fats promotes the reaction [[Isoproterenol affects cholesterol metabolic process] which results in increased abundance of Cholesterol]], in Serum (PMID 32329363)
- 4-(3-(2-propyl-3-hydroxy-4-acetyl)phenoxy)propyloxyphenoxy acetic acid inhibits the reaction [[Dietary Fats affects cholesterol metabolic process] which results in increased abundance of Cholesterol], in Serum (PMID 17418807)
- 7-hydroxycoumarin inhibits the reaction [[Streptozocin affects cholesterol metabolic process] which results in increased abundance of Cholesterol], in Serum (PMID 36650709)
- [Acetaminophen affects cholesterol metabolic process] which results in increased abundance of Cholesterol, in Serum (PMID 32909844, 33350580)
- Acetates inhibits the reaction [[[Streptozocin co-treated with Fructose] affects cholesterol metabolic process] which results in increased abundance of Cholesterol], in Plasma (PMID 34656705)
- Acetates inhibits the reaction [[[Streptozocin co-treated with Fructose] affects cholesterol metabolic process] which results in increased abundance of Cholesterol], in Hypothalamus (PMID 34656705)
- Acetates inhibits the reaction [[[Streptozocin co-treated with Fructose] affects cholesterol metabolic process] which results in increased abundance of Cholesterol], in Ovary (PMID 34656705)
- [Acrylamide affects cholesterol metabolic process] which results in increased abundance of Cholesterol, in Serum (PMID 29658313)
- ADM protein inhibits the reaction [[Letrozole affects cholesterol metabolic process] which results in increased abundance of Cholesterol], in Serum (PMID 33491863)
- [Aflatoxin B1 affects cholesterol metabolic process] which results in increased abundance of Cholesterol, in Serum (PMID 32418920)
- AHR protein affects the reaction [[3,4,5,3',4'-pentachlorobiphenyl affects cholesterol metabolic process] which results in decreased abundance of Cholesterol], in Serum (PMID 34848246)
- [[Air Pollutants results in increased abundance of [Particulate Matter co-treated with Ozone]] which affects cholesterol metabolic process] which results in increased abundance of Cholesterol, in Serum (PMID 36423397)
- [alpha-terpineol affects cholesterol metabolic process] which results in increased abundance of Cholesterol, in Serum (PMID 39278549)
- [Amiodarone affects cholesterol metabolic process] which results in increased abundance of Cholesterol, in Serum (PMID 22291062, 32084307)
- [Amiodarone affects cholesterol metabolic process] which results in increased abundance of Cholesterol, in Plasma (PMID 27197836)
- [[Amiodarone co-treated with polyene phosphatidylcholine] affects cholesterol metabolic process] which results in increased abundance of Cholesterol, in Plasma (PMID 27197836)
- [ammonium 2,3,3,3-tetrafluoro-2-(heptafluoropropoxy)-propanoate affects cholesterol metabolic process] which results in decreased abundance of Cholesterol, in Liver (PMID 38583503)
- Arbutin inhibits the reaction [[Isoproterenol affects cholesterol metabolic process] which results in increased abundance of Cholesterol], in Heart (PMID 32757845)
- Arbutin inhibits the reaction [[Isoproterenol affects cholesterol metabolic process] which results in increased abundance of Cholesterol], in Liver (PMID 32757845)
- argan oil inhibits the reaction [[Dietary Fats affects cholesterol metabolic process] which results in increased abundance of Cholesterol], in Serum (PMID 25694362)
- argan oil inhibits the reaction [[Hydrogen Peroxide affects cholesterol metabolic process] which results in increased abundance of Cholesterol], in Blood (PMID 29463041)
- [Arsenic affects cholesterol metabolic process] which results in increased abundance of Cholesterol, in Plasma (PMID 36813806)
- Aspirin inhibits the reaction [[Diethylhexyl Phthalate affects cholesterol metabolic process] which results in increased abundance of Cholesterol], in Liver, Cell Line (PMID 36988346)
- Atorvastatin inhibits the reaction [Dietary Fats promotes the reaction [[Isoproterenol affects cholesterol metabolic process] which results in increased abundance of Cholesterol]], in Serum (PMID 32329363)
- Atorvastatin inhibits the reaction [[[Fructose co-treated with Dietary Fats] affects cholesterol metabolic process] which results in increased abundance of Cholesterol], in Plasma (PMID 32259528)
- Atorvastatin inhibits the reaction [[[Fructose co-treated with Dietary Fats] affects cholesterol metabolic process] which results in increased abundance of Cholesterol], in Liver (PMID 32259528)
- [Atrazine affects cholesterol metabolic process] which results in increased abundance of Cholesterol, in Serum (PMID 34600026)
- Atropine inhibits the reaction [[Dichlorvos affects cholesterol metabolic process] which results in increased abundance of Cholesterol], in Liver (PMID 39733793)
- Betulinic Acid inhibits the reaction [[Dimethylnitrosamine affects cholesterol metabolic process] which results in increased abundance of Cholesterol], in Liver (PMID 34472159)
- Bezafibrate inhibits the reaction [[tyloxapol affects cholesterol metabolic process] which results in increased abundance of Cholesterol], in Serum (PMID 30905023)
- bisacurone inhibits the reaction [[[Dietary Sugars co-treated with Dietary Fats co-treated with Streptozocin] affects cholesterol metabolic process] which results in increased abundance of Cholesterol], in Plasma (PMID 36510688)
- [bisphenol A affects cholesterol metabolic process] which results in decreased abundance of Cholesterol, in Serum (PMID 33985639)
- [bisphenol A affects cholesterol metabolic process] which results in increased abundance of Cholesterol, in Liver (PMID 34165232, 35890622, 36597173)
- [bisphenol A affects cholesterol metabolic process] which results in increased abundance of Cholesterol, in Plasma (PMID 34067838)
- [bisphenol A affects cholesterol metabolic process] which results in increased abundance of Cholesterol, in Serum (PMID 31551937, 31661889)
- bisphenol A promotes the reaction [[Fructose affects cholesterol metabolic process] which results in increased abundance of Cholesterol], in Serum (PMID 31661889)
- [bisphenol F affects cholesterol metabolic process] which results in increased abundance of Cholesterol, in Testis (PMID 37601897)
- [BMS201038 affects cholesterol metabolic process] which results in decreased abundance of Cholesterol, in Serum (PMID 34902352)
- [BMS201038 affects cholesterol metabolic process] which results in increased abundance of Cholesterol, in Liver (PMID 34902352)
- [[BMS201038 co-treated with Triiodothyronine] affects cholesterol metabolic process] which results in decreased abundance of Cholesterol, in Serum (PMID 34902352)
- BMS201038 inhibits the reaction [[Triiodothyronine affects cholesterol metabolic process] which results in decreased abundance of Cholesterol], in Liver (PMID 34902352)
- [[Cadmium Chloride co-treated with Cadmium] affects cholesterol metabolic process] which results in increased abundance of Cholesterol, in Serum (PMID 36718047)
- [[Cadmium Chloride results in increased abundance of Cadmium] which affects cholesterol metabolic process] which results in decreased abundance of Cholesterol, in Leydig Cells, Cell Line, Tumor (PMID 35121256)
- [[Cadmium Chloride results in increased abundance of Cadmium] which affects cholesterol metabolic process] which results in increased abundance of Cholesterol, in Serum (PMID 33280922)
- Caffeine inhibits the reaction [[Dietary Fats affects cholesterol metabolic process] which results in increased abundance of Cholesterol], in Serum (PMID 29249184)
- [Carbon Tetrachloride affects cholesterol metabolic process] which results in increased abundance of Cholesterol, in Plasma (PMID 23374533, 37009719)
- [Chlorpyrifos affects cholesterol metabolic process] which results in increased abundance of Cholesterol, in Serum (PMID 39419344)
- [[Cholecalciferol co-treated with Dietary Fats co-treated with Particulate Matter] affects cholesterol metabolic process] which results in increased abundance of Cholesterol, in Serum (PMID 36603807)
- [Cholesterol, Dietary affects cholesterol metabolic process] which results in increased abundance of Cholesterol, in Serum (PMID 35654319, 35734936)
- [Cisplatin affects cholesterol metabolic process] which results in increased abundance of Cholesterol, in Blood (PMID 32860823)
- [Cisplatin affects cholesterol metabolic process] which results in increased abundance of Cholesterol, in Serum (PMID 33832332)
- [Clove Oil co-treated with argan oil] inhibits the reaction [[Hydrogen Peroxide affects cholesterol metabolic process] which results in increased abundance of Cholesterol], in Blood (PMID 29463041)
- [Coconut Oil affects cholesterol metabolic process] which results in increased abundance of Cholesterol, in Serum (PMID 33217375)
- coenzyme Q10 inhibits the reaction [[lead acetate affects cholesterol metabolic process] which results in increased abundance of Cholesterol], in Serum (PMID 33856607)
- corilagin inhibits the reaction [[Doxorubicin affects cholesterol metabolic process] which results in increased abundance of Cholesterol], in Serum (PMID 34605098)
- CORO1A protein affects the reaction [[[Cadmium Chloride results in increased abundance of Cadmium] which affects cholesterol metabolic process] which results in decreased abundance of Cholesterol], in Leydig Cells, Cell Line, Tumor (PMID 35121256)
- crocin inhibits the reaction [[[Streptozocin co-treated with Dietary Fats] affects cholesterol metabolic process] which results in increased abundance of Cholesterol], in Blood (PMID 33021114)
- crocin promotes the reaction [Quercetin inhibits the reaction [[[Streptozocin co-treated with Dietary Fats] affects cholesterol metabolic process] which results in increased abundance of Cholesterol]], in Blood (PMID 33021114)
- Curcumin inhibits the reaction [[Lamotrigine affects cholesterol metabolic process] which results in increased abundance of Cholesterol], in Serum (PMID 38050455)
- Curcumin inhibits the reaction [[Tartrazine affects cholesterol metabolic process] which results in increased abundance of Cholesterol], in Serum (PMID 28239801)
- cyanidin-3-O-beta-glucopyranoside inhibits the reaction [[bisphenol A affects cholesterol metabolic process] which results in increased abundance of Cholesterol], in Liver (PMID 36597173)
- [cyhalothrin affects cholesterol metabolic process] which results in increased abundance of Cholesterol, in Adrenal Glands (PMID 29506456)
- [cyhalothrin affects cholesterol metabolic process] which results in increased abundance of Cholesterol, in Ovary (PMID 29506456)
- [[cypermethrin co-treated with decamethrin co-treated with fenvalerate co-treated with cyhalothrin co-treated with Allethrins] affects cholesterol metabolic process] which affects the abundance of Cholesterol, in Serum (PMID 35678313)
- [daidzein affects cholesterol metabolic process] which results in decreased abundance of Cholesterol, in Plasma (PMID 39954026)
- [dapagliflozin co-treated with Atorvastatin] inhibits the reaction [[[Dietary Fats co-treated with Fructose] affects cholesterol metabolic process] which results in increased abundance of Cholesterol], in Plasma (PMID 34939712)
- [dapagliflozin co-treated with Atorvastatin] inhibits the reaction [[[Fructose co-treated with Dietary Fats] affects cholesterol metabolic process] which results in increased abundance of Cholesterol], in Plasma (PMID 32259528)
- [dapagliflozin co-treated with Atorvastatin] inhibits the reaction [[[Fructose co-treated with Dietary Fats] affects cholesterol metabolic process] which results in increased abundance of Cholesterol], in Liver (PMID 32259528)
- dapagliflozin inhibits the reaction [[[Dietary Fats co-treated with Fructose] affects cholesterol metabolic process] which results in increased abundance of Cholesterol], in Plasma (PMID 34939712)
- dapagliflozin inhibits the reaction [[[Fructose co-treated with Dietary Fats] affects cholesterol metabolic process] which results in increased abundance of Cholesterol], in Plasma (PMID 32259528)
- dendropanoxide inhibits the reaction [[[Cadmium Chloride co-treated with Cadmium] affects cholesterol metabolic process] which results in increased abundance of Cholesterol], in Serum (PMID 36718047)
- [Dexamethasone affects cholesterol metabolic process] which results in decreased abundance of Cholesterol, in Fetus, Serum (PMID 32234517)
- [Dexamethasone affects cholesterol metabolic process] which results in increased abundance of Cholesterol, in Serum (PMID 32234517)
- [Dexamethasone affects cholesterol metabolic process] which results in increased abundance of Cholesterol, in Liver (PMID 32234517)
- [Dexamethasone affects cholesterol metabolic process] which results in increased secretion of Cholesterol, in Mesenchymal Stem Cells, Cells, Cultured (PMID 32234517)
- diaoxinxuekang inhibits the reaction [[Dietary Fats affects cholesterol metabolic process] which results in increased abundance of Cholesterol], in Serum (PMID 37648050)
- Dibutyl Phthalate promotes the reaction [[Dietary Fats affects cholesterol metabolic process] which results in increased abundance of Cholesterol], in Plasma (PMID 33508418)
- [Dichlorvos affects cholesterol metabolic process] which results in increased abundance of Cholesterol, in Liver (PMID 39733793)
- [Dietary Fats affects cholesterol metabolic process] which results in increased abundance of Cholesterol, in Serum (PMID 17418807, 23935743, 25694362)
- [Dietary Fats affects cholesterol metabolic process] which results in increased abundance of Cholesterol, in Liver (PMID 33383043, 36989710, 39536891)
- [Dietary Fats affects cholesterol metabolic process] which results in increased abundance of Cholesterol, in Plasma (PMID 33508418, 33596472, 34224971)
- [Dietary Fats affects cholesterol metabolic process] which results in increased abundance of Cholesterol, in Feces (PMID 39577827)
- [[Dietary Fats co-treated with Cholesterol, Dietary co-treated with cyanoginosin LR] affects cholesterol metabolic process] which results in increased abundance of Cholesterol, in Plasma (PMID 34740672)
- [[Dietary Fats co-treated with Diethylhexyl Phthalate] affects cholesterol metabolic process] which results in increased abundance of Cholesterol, in Serum (PMID 33166671)
- [[Dietary Fats co-treated with Dust] affects cholesterol metabolic process] which affects the abundance of Cholesterol, in Serum (PMID 34745924)
- [[Dietary Fats co-treated with Fructose] affects cholesterol metabolic process] which results in increased abundance of Cholesterol, in Plasma (PMID 34939712)
- [[Dietary Fats co-treated with perfluorohexanesulfonic acid] affects cholesterol metabolic process] which results in increased abundance of Cholesterol, in Liver (PMID 34464680)
- [[Dietary Fats co-treated with perfluorooctane sulfonic acid] affects cholesterol metabolic process] which results in increased abundance of Cholesterol, in Liver (PMID 34464680)
- [[Dietary Fats co-treated with Streptozocin] affects cholesterol metabolic process] which results in increased abundance of Cholesterol, in Serum (PMID 36169646)
- [[Dietary Fats co-treated with Sucrose] affects cholesterol metabolic process] which results in increased abundance of Cholesterol, in Serum (PMID 39746502, 39986364)
- Dietary Fats promotes the reaction [[Isoproterenol affects cholesterol metabolic process] which results in increased abundance of Cholesterol], in Serum (PMID 32329363)
- Dietary Fats promotes the reaction [[Permethrin affects cholesterol metabolic process] which results in increased abundance of Cholesterol], in Plasma (PMID 34224971)
- [[Dietary Sugars co-treated with Dietary Fats co-treated with Streptozocin] affects cholesterol metabolic process] which results in increased abundance of Cholesterol, in Plasma (PMID 36510688)
- [Diethylhexyl Phthalate affects cholesterol metabolic process] which results in increased abundance of Cholesterol, in Serum (PMID 27827939)
- [Diethylhexyl Phthalate affects cholesterol metabolic process] which results in increased abundance of Cholesterol, in Liver, Cell Line (PMID 36988346)
- [diethyl phosphate affects cholesterol metabolic process] which results in decreased abundance of Cholesterol, in Serum (PMID 31835022)
- [Dimethylnitrosamine affects cholesterol metabolic process] which results in increased abundance of Cholesterol, in Liver (PMID 34472159)
- Diosgenin inhibits the reaction [[Dietary Fats affects cholesterol metabolic process] which results in increased abundance of Cholesterol], in Serum (PMID 33383043, 39536891)
- Diosgenin inhibits the reaction [[Dietary Fats affects cholesterol metabolic process] which results in increased abundance of Cholesterol], in Liver (PMID 33383043, 39536891)
- Diosgenin inhibits the reaction [[Streptozocin affects cholesterol metabolic process] which results in increased abundance of Cholesterol], in Plasma (PMID 35305976)
- Diosgenin inhibits the reaction [[Streptozocin affects cholesterol metabolic process] which results in increased abundance of Cholesterol], in Aorta (PMID 35305976)
- diphenyldiselenide inhibits the reaction [[Cisplatin affects cholesterol metabolic process] which results in increased abundance of Cholesterol], in Blood (PMID 32860823)
- diphenyldiselenide inhibits the reaction [[Streptozocin affects cholesterol metabolic process] which results in increased abundance of Cholesterol], in Serum (PMID 33639173)
- [Doxorubicin affects cholesterol metabolic process] which results in increased abundance of Cholesterol, in Serum (PMID 34605098)
- [Dronedarone affects cholesterol metabolic process] which results in increased abundance of Cholesterol, in Plasma (PMID 27197836)
- [[Dronedarone co-treated with polyene phosphatidylcholine] affects cholesterol metabolic process] which results in increased abundance of Cholesterol, in Plasma (PMID 27197836)
- [Dust affects cholesterol metabolic process] which results in increased abundance of Cholesterol, in Serum (PMID 33953864)
- ebselen inhibits the reaction [[Cisplatin affects cholesterol metabolic process] which results in increased abundance of Cholesterol], in Blood (PMID 32860823)
- epigallocatechin gallate analog inhibits the reaction [[Dietary Fats affects cholesterol metabolic process] which results in increased abundance of Cholesterol], in Feces (PMID 39577827)
- epigallocatechin gallate analog inhibits the reaction [[Dietary Fats affects cholesterol metabolic process] which results in increased abundance of Cholesterol], in Serum (PMID 39577827)
- [Ethanol affects cholesterol metabolic process] which results in decreased abundance of Cholesterol, in Fetus, Serum (PMID 32535229)
- [Ethanol affects cholesterol metabolic process] which results in increased abundance of Cholesterol, in Serum (PMID 32535229, 33645892, 35156864)
- ethyl 6-(N-(2-chloro-4-fluorophenyl)sulfamoyl)cyclohex-1-ene-1-carboxylate inhibits the reaction [[Lipopolysaccharides affects cholesterol metabolic process] which results in increased abundance of Cholesterol], in Portal Vein, Endothelium (PMID 33677747)
- eupafolin inhibits the reaction [[[Streptozocin co-treated with Niacinamide] affects cholesterol metabolic process] which results in increased abundance of Cholesterol], in Serum (PMID 37566541)
- [Farnesol affects cholesterol metabolic process] which results in decreased abundance of Cholesterol, in Serum (PMID 16332721)
